Pathway figure: Retinaldehyde Dehydrogenase Inhibition-Related Adverse Outcome Pathway: Potential Risk of Retinoic Acid Synthesis Inhibition during Embryogenesis
Paper: Retinaldehyde Dehydrogenase Inhibition-Related Adverse Outcome Pathway: Potential Risk of Retinoic Acid Synthesis Inhibition during Embryogenesis. Kichul Cho, et al. Toxins (Basel). 2021 Nov;13(11):739. PMC8623920, F4

Caption: Schematic representation of potential retinoic acid (RA) inhibition-related adverse outcome pathway (AOP). Inhibition of retinaldehyde dehydrogenase (RALDH) by known or unknown inhibitors potentially induces decreased cytosolic retinoic acid (RA) levels, which in turn, changes target gene expression, leads to abnormal embryonic eye development at individual level, and finally results in population decline of teleosts.
